Text mining of the figure suggests these Homo sapiens genes: GRB2, GAB2, PTPN2

Caption: RAS-RAF-MEK-ERK signaling pathway.
Paper: Molecular basis of juvenile myelomonocytic leukemia. Andrica C.H. de Vries, et al. Haematologica. 2010 Feb;95(2):179-182. PMC2817017, Figure 2
Pathway figure: RAS-RAF-MEK-ERK signaling pathway
